Pathway figure: Therapeutic targeting opportunities in cancer cases with RSPO overactivation
Paper: The role of R-spondin proteins in cancer biology. Eline J. ter Steege, et al. Oncogene. 2021;40(47):6469-6478. PMC8616751, F2
Candidate Homo sapiens genes, from OCR of the figure and alias matching: LRP6, LRP5, ZNRF3, RNF43, AN, LGR4, LGR5, LGR6, PORCN, APC

Caption: A Overexpression of RSPOs induces increased clearing of negative regulators ZNRF3/RNF43 from the membrane, thereby expanding membranous Wnt receptor availability and excessive activation of Wnt ligand-mediated pathway activation. B PORCN inhibitors block the availability of functional Wnt ligands, allowing the destruction complex to form and degrade β-catenin, resulting in inhibition of the Wnt pathway. Indicated PORCNi are tested in clinical trials for solid cancers considering the RSPO status. C Monoclonal anti-RSPO antibodies disable RSPOs to clear negative regulators ZNRF3/RNF43 from the membrane, causing ubiquitination and membrane clearance of Wnt receptors, as such inhibiting Wnt ligands to activate the pathway. Indicated antibody has been tested in a clinical trial for colorectal cancer.
